S100P
Organism: Homo sapiens
Identifier: P25815
Protein name: Protein S100-P

Regulation collected from pathway and interaction resources:
STUB1 (E3 ubiquitin-protein ligase CHIP) inhibits S100P [SIGNOR; PMID 23344957]
CREB1 (Cyclic AMP-responsive element-binding protein 1) induces transcription of S100P [ExTRI, NTNU.Curated; PMID 18636203, 20155429, 20890108]
NR3C1 (Glucocorticoid receptor) induces transcription of S100P [ExTRI, HOCOMOCO, NTNU.Curated, TRRUST, DoRothEA confidence C; PMID 20155429, 21751241]
ATF4 (Cyclic AMP-dependent transcription factor ATF-4) induces transcription of S100P [ExTRI, NTNU.Curated, ReMap, TRRUST, DoRothEA confidence B; PMID 19073601]
FOXP3 (Forkhead box protein P3) regulates transcription of S100P [HTRIdb; PMID 20554955]
hsa-miR-495-3p targets the mRNA of S100P [miRTarBase; PMID 33949774]
Binding partners, no direction known: AGER [HINT, HPRD; PMID 16061848, 25084534, 14617629]; EZR [HPRD, SPIKE; PMID 12808036, 16189514]; IL11 [BioGRID, HINT, Lit-BM-17; PMID 26551460, 26726132, 34933172]; MYH9 [IntAct, SPIKE; PMID 15171681, 31837246, 17145710]; NEFL [HINT, IntAct; PMID 33961781, 32814053]; S100A1 [HINT, HPRD, HuRI, IntAct, Lit-BM-17, SPIKE; PMID 15171681, 16189514, 25416956, 32296183]; S100B [HINT, HuRI, IntAct; PMID 26496610, 25416956, 32296183]; S100P [BioGRID, HINT, HPRD, Lit-BM-17; PMID 10924150, 1633809, 12507480, 15171681, 15213440, 25084534]; S100Z [HINT, HPRD, HuRI, Lit-BM-17; PMID 11747429]

Intercellular roles and location: extracellular, intracellular, ligand, secreted